Organism: Mus musculus
Source: PhosphoSitePlus kinase-substrate dataset
Notation: residue and position, then seven residues on each side, with modifiable residues in lower case

Substrates (5):
- Fis1 (fission, mitochondrial 1): T34 AGsVSKStQFEYAWC in Fis1_TPR_N (in vitro); T34 AGsVSKStQFEYAWC in Fis1_TPR_N (in vivo, human kinase)
- Stk11 (serine/threonine kinase 11): T366 IEDGIIytQDFTVPG (in vitro); S431 sNKIRRLsACKQQ__ (in vitro)
- Trp53 (transformation related protein 53): S7 _MTAMEEsQsDIsLE (in vitro, human kinase); S18 IsLELPLsQEtFsGL in P53_TAD (in vitro, human kinase)
- Usf1 (upstream transcription factor 1): S262 RQSNHRLsEELQGLD (in vivo and in vitro, human kinase)
- Zic2 (zinc finger protein of the cerebellum 2): S200 EQYRQVAsPRTDPYS (in vitro, human kinase)

Kinase: Prkdc (protein kinase, DNA activated, catalytic polypeptide)
